SH2B3: pathway-derived functional interactions
Reactome functional interaction network. Organism: Homo sapiens.

SH2B3 acts on [activation] CBL.
SH2B3 inhibits (-) [inhibition, same complex, shared input] JAK2.
SH2B3 inhibits (-) [inhibition] EPO, EPOR, SOCS3.
SH2B3 is acted on by [activation, same complex, shared input] KIT, KITLG.
SH2B3 is acted on by [expression control] BATF, CTCF, NFKB1.
SH2B3 is functionally linked, without direction, to [same complex, same reaction, shared input] FLT3, FLT3LG.
SH2B3 is functionally linked, without direction, to [same reaction] PTPN6, SLA, SLA2.